Organism: Homo sapiens
Source: miRTarBase
Content: experimentally tested microRNA to target interactions; genes are those of the organism named

Weak evidence from HITS-CLIP, PMID 19536157 (1):
ZNF419

Weak evidence from HITS-CLIP, PMID 21572407 (1):
- KCNK12 (potassium two pore domain channel subfamily K member 12)

Weak evidence from HITS-CLIP, PMID 23313552 (1):
- KRR1 (KRR1 small subunit processome component)

Weak evidence from HITS-CLIP, PMID 23824327 (6):
- SERF1B (small EDRK-rich factor 1B)
- FJX1 (four-jointed box kinase 1)
- SERF1A (small EDRK-rich factor 1A)
- FAM216B (family with sequence similarity 216 member B)
- EN2 (engrailed homeobox 2)
- ANKRD45 (ankyrin repeat domain 45)

Weak evidence from HITS-CLIP, PMID 24906430 (1):
IGLON5

Weak evidence from HITS-CLIP, PMID 28735896 (1):
- DLK1 (delta like non-canonical Notch ligand 1)

Weak evidence from PAR-CLIP, HITS-CLIP, PMID 21572407 (1):
COXFA4L3

Weak evidence from PAR-CLIP, PMID 20371350 (1):
CSDE1

Weak evidence from PAR-CLIP, PMID 21572407 (2):
NUCKS1, RHOC

Weak evidence from PAR-CLIP, PMID 22012620 (6):
C7orf33, HMGA1, IGF1R, LINC03122, PLEKHG4B, TXNL1

Weak evidence from PAR-CLIP, PMID 22100165 (1):
NUDT16

Weak evidence from PAR-CLIP, PMID 23446348 (5):
- BBX (BBX high mobility group box domain containing)
- DNAJB6 (DnaJ heat shock protein family (Hsp40) member B6)
- PFN2 (profilin 2)
- TP53INP2 (tumor protein p53 inducible nuclear protein 2)
- ZNF394 (zinc finger protein 394)

Weak evidence from PAR-CLIP, PMID 23592263 (9):
- ABCC6 (ATP binding cassette subfamily C member 6)
- ARL10 (ARF like GTPase 10)
- C8orf58 (chromosome 8 open reading frame 58)
- CST9 (cystatin 9)
- PPIA (peptidylprolyl isomerase A)
- RAD23B (RAD23 nucleotide excision repair protein B)
- SIX5 (SIX homeobox 5)
- SRGN (serglycin)
- VMP1 (vacuole membrane protein 1)

Weak evidence from PAR-CLIP, PMID 24398324 (1):
TSKU

Weak evidence from PAR-CLIP, PMID 26701625 (2):
ZNF609, ZC3H4

Weak evidence from PAR-CLIP, PMID 27292025 (1):
LGALS3BP

microRNA: hsa-miR-7978
